Pathway figure: Possible pathway(s) for generation of AB3pE-42 from aB1-42
Paper: The tale of donanemab: God is in the details. Takaomi C Saido, et al. J Alzheimers Dis. 2025 Oct;107(4). PMC12495119, F1

Caption: Possible pathway(s) for generation of Aβ3pE-42 from aβ1-42. DPP: Dipeptidyl peptidase 4; APA: Aminopeptidase A (acidic amino acid); APN: Aminopeptidase N (neutral amino acid); QPCT: glutaminyl-peptide cyclotransferase or glutamyl cyclase; QPCTL: glutaminyl-peptide cyclotransferase-like or glutamyl cyclase-like enzyme. The N3E is the only final precursor for N3pE. The lower panel shows that the conversion of E to pE results in the loss of one positive and one negative charges. Reproduced with minor modifications from Iwata et al. (CC BY 4.0).17
